HM13 (histocompatibility (minor) 13)
Signalling relations curated in SPIKE. Organism: Homo sapiens.

Interacts with: GPANK1 (Y2H) [PMID 14667819]; ABHD16A (Y2H) [PMID 17145710]